1-O-(9Z-octadecenyl)-mono-(9Z-octadecenoyl)-glycerol (cpd37922) in ModelSEED biochemistry

formula C21H40O3R2, charge 0; SMILES *OCC(COCCCCCCCC/C=C\CCCCCCCC)O*

Synonyms: 1-O-oleyl-monooleoyl-glycerol; MAMAG(O-18:1(9Z)/18:1(9Z))

ChEBI 138734

Formed in:
- Oleoyl-CoA + Selachyl alcohol <=> CoA + 1-O-(9Z-octadecenyl)-mono-(9Z-octadecenoyl)-glycerol (rxn53873)
Consumed in:
- Oleoyl-CoA + 1-O-(9Z-octadecenyl)-mono-(9Z-octadecenoyl)-glycerol <=> CoA + 1-O-(9Z-octadecenyl)-2,3-di-(9Z-octadecenoyl)glycerol (rxn53874)